Reaction: 2-Acetolactate <-> 3-Hydroxy-3-methyl-2-oxobutanoate (SABIO-RK)

Escherichia coli: ketol-acid reductoisomerase (EC 1.1.1.86), ilvC (P05793). Source: Probing the mechanism of the bifunctional enzyme ketol-acid reductoisomerase by site-directed mutagenesis of the active site (PMID 15654896).
  3-Hydroxy-3-methyl-2-oxobutanoate => 2-Acetolactate; cofactor NADP+, Mg2+
  3-Hydroxy-3-methyl-2-oxobutanoate => 2-Acetolactate; cofactor Mg2+, NADP+